MNXR129496: phosphoenolpyruvate carboxykinase (GTP)

Reaction: CO2 + dGDP + phosphoenolpyruvate = dGTP + oxaloacetate
Mass and charge balanced.
EC numbers: 4.1.1.32 (phosphoenolpyruvate carboxykinase (GTP))

The same reaction in each source database:
- SABIO-RK 10180: Phosphoenolpyruvate + CO2 + dGDP = dGTP + Oxaloacetate
